SynGO synapse annotation of Fzd9
Organism: Rattus norvegicus
Type: Gene Ontology causal activity model
Rationale: Fig.2: "CRD-FZD9 blocks the calcium increase produced by Wnt-5a" - "Because Wnt-5a triggers an increase in intracellular Ca2+ concentration in hippocampal neurons (13), we attempted to understand the potential role of FZD9 in this effect by measuring the intracellular Ca2+ changes using the molecular probe Fura-2 AM. As expected, Wnt-5a treatment induced a rapid increase in the intensity of the Fura-2 AM signal (340/380 ratio), indicating a positive signaling modulation in intracellular Ca2+. Treatment with CRD-FZD9 blocked the Wnt-5a-mediated increase in the Ca2+ concentrations, whereas CRD-FZD9 has no effect (Fig. 2B). " Fig.4: "FZD9 down-expression impairs Wnt-5a signaling" - "These experiments reveal that down-regulation of endogenous FZD9 selectively impairs the Wnt-5a-induced rapid increase in intracellular Ca2+ concentrations in hippocampal neurons." - "As shown in Fig. 4E, Wnt-5a treatment induced an increase in the number of dendritic protrusions in Fux-EGFP-transfected neurons, with a maximal effect at 2 h; however, this effect was reduced to basal levels in shFZD9-transfected neurons. ". Experimental description: - "Rat hippocampal cultures were prepared from embryonic day ..." - Species of Wnt5a is human and mouse (identical aa sequences; traced back via supplier R&D systems)

Annotated activities:
1. activity of Fzd9 [cell-based assay, confocal microscopy, over expression analysis: PMID 27402827]
   part of: regulation of postsynaptic cytosolic calcium ion concentration (occurs in glutamatergic synapse (part of hippocampal formation)) [PMID 27402827]

Gene products: Fzd9